# Fesoterodine
KEGG drug group DG00483

[Class]
* Neuropsychiatric agent
* DG01491  Muscarinic cholinergic receptor antagonist
* Metabolizing enzyme substrate
* DG01644  CYP2D6 substrate
* DG02913  CYP3A4 substrate

[Members]
* D07226  Fesoterodine (INN)
* D08923  Fesoterodine fumarate (JAN/USAN)  <JP/US>

[Comment]
* ATC code: G04BD11
